Reaction: sucrose + 3F-alpha-D-Galactosylraffinose = 2 raffinose
Mass and charge balanced.

The same reaction in each source database:
- KEGG: 2 Raffinose <=> Isolychnose + Sucrose
- MetaCyc: 2 raffinose => isolychnose + sucrose
- ModelSEED: 2 Melitose = Sucrose + 3F-alpha-D-Galactosylraffinose

Names: raffinose:raffinose 3F-alpha-D-galactosyltransferase; R08616; raffinose--raffinose alpha-galactosyltransferase
EC numbers: 2.4.1.166 (raffinose--raffinose alpha-galactosyltransferase)
Source identifiers: KEGG R08616, MetaCyc RXN-15224, ModelSEED rxn13958
MetaNetX MNXR112136
